Virulence (pathway)

ModelSEED model template for human. Each reaction is followed by the functional roles that bring it into a model.

ATP + H+ + 2,3-Dihydroxybenzoate <=> PPi + (2,3-Dihydroxybenzoyl)adenylate (rxn01093; conditional)
  requires: 2,3-dihydroxybenzoate-AMP ligase (EC 2.7.7.58) [enterobactin] siderophore
S-Adenosyl-L-methionine + trans-Aconitate <=> S-Adenosyl-homocysteine + (E)-3-(Methoxycarbonyl)pent-2-enedioate (rxn04016; conditional)
  requires: Trans-aconitate 2-methyltransferase (EC 2.1.1.144)
S-Ribosylhomocysteine => Homocysteine + 4-5-dihydroxy-2-3-pentanedione (rxn05958; conditional)
  requires: S-ribosylhomocysteine lyase (EC 4.4.1.21)
2 H+ + phosphatidylserine didodecanoyl <=> CO2 + phosphatidylethanolamine didodecanoyl (rxn09197; conditional)
  requires: Phosphatidylserine decarboxylase (EC 4.1.1.65)
2 H+ + phosphatidylserine ditetradecanoyl <=> CO2 + phosphatidylethanolamine ditetradecanoyl (rxn09198; conditional)
  requires: Phosphatidylserine decarboxylase (EC 4.1.1.65)
2 H+ + phosphatidylserine ditetradec-7-enoyl <=> CO2 + phosphatidylethanolamine ditetradec-7-enoyl (rxn09199; conditional)
  requires: Phosphatidylserine decarboxylase (EC 4.1.1.65)
2 H+ + phosphatidylserine dihexadecanoyl <=> CO2 + phosphatidylethanolamine dihexadecanoyl (rxn09200; conditional)
  requires: Phosphatidylserine decarboxylase (EC 4.1.1.65)
2 H+ + phosphatidylserine dihexadec-9-enoyl <=> CO2 + phosphatidylethanolamine dihexadec-9enoyl (rxn09201; conditional)
  requires: Phosphatidylserine decarboxylase (EC 4.1.1.65)
2 H+ + phosphatidylserine dioctadecanoyl <=> CO2 + phosphatidylethanolamine dioctadecanoyl (rxn09202; conditional)
  requires: Phosphatidylserine decarboxylase (EC 4.1.1.65)
2 H+ + phosphatidylserine dioctadec-11-enoyl <=> CO2 + phosphatidylethanolamine dioctadec-11-enoyl (rxn09203; conditional)
  requires: Phosphatidylserine decarboxylase (EC 4.1.1.65)
Formate [inside] + 3 H+ [inside] + Ubiquinone-8 [inside] => CO2 [inside] + 2 H+ [outside] + Ubiquinol-8 [inside] (rxn10114; conditional)
  requires: Formate dehydrogenase O beta subunit (EC 1.2.1.2) AND Formate dehydrogenase N beta subunit (EC 1.2.1.2) AND Formate dehydrogenase N gamma subunit (EC 1.2.1.2) AND Formate dehydrogenase N alpha subunit (EC 1.2.1.2) AND Formate dehydrogenase O alpha subunit (EC 1.2.1.2) AND Formate dehydrogenase O gamma subunit (EC 1.2.1.2) AND Formate dehydrogenase H (EC 1.2.1.2)
2 H+ + Diisoheptadecanoylphosphatidylserine <=> CO2 + Diisoheptadecanoylphosphatidylethanolamine (rxn10232; conditional)
  requires: Phosphatidylserine decarboxylase (EC 4.1.1.65)
2 H+ + Dianteisoheptadecanoylphosphatidylserine <=> CO2 + Dianteisoheptadecanoylphosphatidylethanolamine (rxn10233; conditional)
  requires: Phosphatidylserine decarboxylase (EC 4.1.1.65)
2 H+ + Diisotetradecanoylphosphatidylserine <=> CO2 + Diisotetradecanoylphosphatidylethanolamine (rxn10234; conditional)
  requires: Phosphatidylserine decarboxylase (EC 4.1.1.65)
2 H+ + Diisopentadecanoylphosphatidylserine <=> CO2 + Diisopentadecanoylphosphatidylethanolamine (rxn10235; conditional)
  requires: Phosphatidylserine decarboxylase (EC 4.1.1.65)
2 H+ + Dianteisopentadecanoylphosphatidylserine <=> CO2 + Dianteisopentadecanoylphosphatidylethanolamine (rxn10236; conditional)
  requires: Phosphatidylserine decarboxylase (EC 4.1.1.65)
2 H+ + Diisohexadecanoylphosphatidylserine <=> CO2 + Diisohexadecanoylphosphatidylethanolamine (rxn10237; conditional)
  requires: Phosphatidylserine decarboxylase (EC 4.1.1.65)
Zn2+ [inside] + H+ [outside] + K+ [outside] <=> Zn2+ [outside] + H+ [inside] + K+ [inside] (rxn05315; conditional)
  requires: Cobalt-zinc-cadmium resistance protein CzcD
H+ [outside] + K+ [outside] + Cd2+ [inside] <=> H+ [inside] + K+ [inside] + Cd2+ [outside] (rxn05517; conditional)
  requires: Cobalt-zinc-cadmium resistance protein CzcD
Arsenate [inside] => Arsenate [outside] (rxn05506; conditional)
  requires: Arsenical pump membrane protein OR Arsenic efflux pump protein
Arsenite [inside] <=> Arsenite [outside] (rxn05507; conditional)
  requires: Arsenical pump membrane protein OR Arsenic efflux pump protein
Mg [inside] <=> Mg [outside] (rxn05616; conditional)
  requires: Magnesium transporter OR Magnesium and cobalt transport protein CorA